Reaction: D-Tagaturonate = beta-D-fructuronic acid
Mass and charge balanced.
Compounds:
- D-Tagaturonate (MNXM728349; keggC:C00558), C6H10O7, charge 0, SMILES O=C(O)[C@H]1OC(O)(CO)[C@@H](O)[C@H]1O
- beta-D-fructuronic acid (MNXM731183; chebi:47949), C6H10O7, charge 0, SMILES O=C(O)[C@H]1O[C@](O)(CO)[C@@H](O)[C@@H]1O

The same reaction in each source database:
- KEGG: D-Tagaturonate <=> D-Fructuronate

Names: D-tagaturonate 3-epimerase; tagaturonate epimerase
EC numbers: 5.1.2.7 (tagaturonate epimerase)
Source identifiers: KEGG R11624
MetaNetX MNXR163399
